# hycABCDEFGHI

Organism: Escherichia coli K-12 MG1655
Source: RegulonDB 14.5
Location: 2842573-2850435, reverse strand
Promoter sequences: the transcription start is the capital letter

Genes in order:
1. hycA (b2725): regulator of the transcriptional regulator FhlA
2. hycB (b2724): hydrogenase 3 [Fe-S] protein HycB
3. hycC (b2723): hydrogenase 3 membrane subunit HycC
4. hycD (b2722): hydrogenase 3 membrane subunit HycD
5. hycE (b2721): hydrogenase 3 large subunit
6. hycF (b2720): hydrogenase 3 [Fe-S] protein HycF
7. hycG (b2719): hydrogenase 3 [Fe-S] protein HycG
8. hycH (b2718): formate hydrogenlyase assembly protein
9. hycI (b2717): hydrogenase 3 maturation protease

Transcription units:
- hycA, hycB, hycC, hycD, hycE, hycF, hycG, hycH, hycI, from promoter hycAp (sigma54), start -26 from hycA, sequence ttaaaaatctctttaataacaataaattaaaagttggcacaaaaaatgcttaaagctggcAtctctgttaaacgggtaacc; activated by FhlA-formate, ModE-molybdate, IHF; repressed by NsrR; ends at a mapped terminator. Weak evidence, PMID 7851435, 2187144, 8034728, 11243806.
